Protein lipoylation via endogenous pathway in Vibrio vulnificus (strain YJ016)

Class: Protein modification

Sub-pathway: protein N(6)-(lipoyl)lysine from octanoyl-[acyl-carrier-protein]
Step 1 of 2: Octanoyltransferase, gene lipB (VV0901), UniProt Q7MN16, EC 2.3.1.181
  octanoyl-[ACP] + L-lysyl-[protein] = N(6)-octanoyl-L-lysyl-[protein] + holo-[ACP] + H(+) [RHEA:17665]
  Location: Cytoplasm
  Evidence for the pathway: by sequence model
Step 2 of 2: Lipoyl synthase, gene lipA (VV0900), UniProt Q7MN17, EC 2.8.1.8
  [[Fe-S] cluster scaffold protein carrying a second [4Fe-4S](2+) cluster] + N(6)-octanoyl-L-lysyl-[protein] + 2 oxidized [2Fe-2S]-[ferredoxin] + 2 S-adenosyl-L-methionine + 4 H(+) = [[Fe-S] cluster scaffold protein] + N(6)-[(R)-dihydrolipoyl]-L-lysyl-[protein] + 4 Fe(3+) + 2 hydrogen sulfide + 2 5'-deoxyadenosine + 2 L-methionine + 2 reduced [2Fe-2S]-[ferredoxin] [RHEA:16585]
  Cofactors: [4Fe-4S] cluster
  Location: Cytoplasm
  Evidence for the pathway: by sequence model
